MNXR144768: fad oxidation

Reaction: FADH2 + 2 H(+) + ubiquinone-2 = ubiquinol-2 + FAD
Mass and charge balanced.
Compounds:
- FADH2 (MNXM1105762; chebi:58307), C27H33N9O15P2, charge -2, SMILES CC1=CC2=C(C=C1C)N(C[C@H](O)[C@H](O)[C@H](O)COP(=O)([O-])OP(=O)([O-])OC[C@H]1O[C@@H](N3C=NC4=C3N=CN=C4N)[C@H](O)[C@@H]1O)C1=C(N2)C(=O)NC(=O)N1
- H(+) (MNXM1; mnx:PROTON), H, charge 1, SMILES [H+]
- ubiquinone-2 (MNXM723089; chebi:46372), C19H26O4, charge 0, SMILES COC1=C(OC)C(=O)C(C/C=C(\C)CCC=C(C)C)=C(C)C1=O
- ubiquinol-2 (MNXM13204; chebi:167578), C19H28O4, charge 0, SMILES COC1=C(O)C(C)=C(C/C=C(\C)CCC=C(C)C)C(O)=C1OC
- FAD (MNXM1364149; chebi:57692), C27H33N9O15P2, charge 0, SMILES CC1=CC2=C(C=C1C)N(C[C@H](O)[C@H](O)[C@H](O)COP(=O)(O)OP(=O)(O)OC[C@H]1O[C@@H](N3C=NC4=C3N=CN=C4N)[C@H](O)[C@@H]1O)C1=NC(=O)NC(=O)C1=N2

The same reaction in each source database:
- ModelSEED rxn12212 (fad oxidation): FADH2 + Q = FAD + QH2
